Organism: Homo sapiens
Source: OmniPath curated transcription factor targets

Targets, with the resources that list them (1):
- POU2F3 (POU class 2 homeobox 3): KEGG

Transcription factor: CD40 (CD40 molecule)
